Mebendazole
Homo sapiens, Comparative Toxicogenomics Database, MeSH D008463

Mebendazole results in increased expression of mRNA:
- BMP6, EREG, IL1A, IL1B, IL24, MET, PID1, PTGS2, SLC7A11, SLPI (PMID 32816093)
- AGER, NLRP3, S100A8, S100A9 (PMID 24747151)
- CXCL8, TNF (PMID 20848085)
- CYP1A1 (PMID 9860486)
- FOS (PMID 12730611)

Mebendazole results in decreased expression of protein:
- ARHGEF2, PTK2, RAC1, RHOA (PMID 30075109)
- HES1, NOTCH1 (PMID 32277947)
- ABCB1 (PMID 28606429)
- MAPT (PMID 16930453)
- MYC (PMID 31207347)

Mebendazole results in decreased expression of mRNA:
- GAPDH, HK1, LDHA, SLC2A1 (PMID 37473966)
- ABCB1, ABCC1, SLC47A1 (PMID 28606429)
- MYC (PMID 31207347)

Mebendazole results in increased phosphorylation of protein:
- MAPK1, MAPK3, MAPK8, MAPK9 (PMID 20848085)
- BCL2 (PMID 18667591)

Mebendazole results in increased expression of protein:
- CCL2, CXCL8, VEGFA (PMID 20116850)
- CYP1A1, CYP1A2 (PMID 12841937)

Mebendazole binds to protein:
- GAPDH, HK1, LDHA, SLC2A1 (PMID 37473966)

Mebendazole results in increased activity of protein:
- CASP3, CASP7 (PMID 37473966)

Mebendazole results in increased secretion of protein:
- CXCL8, TNF (PMID 20848085)

Mebendazole results in increased expression of protein modified form:
- IL6R (PMID 20116850)

Mebendazole results in decreased activity of protein:
- LDHA (PMID 37473966)

Interactions in context:
- [Mebendazole results in increased phosphorylation of BCL2 protein] inhibits the reaction [BCL2 protein binds to BAX protein] (PMID 18667591)
- BCL2 protein affects the susceptibility to Mebendazole (PMID 18667591)
- Mebendazole inhibits the reaction [TGFB1 protein results in increased expression of CDH1 protein] (PMID 30075109)
- Mebendazole inhibits the reaction [TGFB1 protein results in increased expression of CDH2 protein] (PMID 30075109)
- U 0126 inhibits the reaction [Mebendazole results in increased secretion of CXCL8 protein] (PMID 20848085)
- Mebendazole inhibits the reaction [GSTP1 protein results in increased metabolism of 1-chloro-2,4-dinitrobenzene-glutathione conjugate] (PMID 23769903)
- Mebendazole inhibits the reaction [pregna-4,17-diene-3,16-dione results in decreased activity of NR1H4 protein] (PMID 25257666)
- Mebendazole binds to and results in decreased activity of THRA protein (PMID 25752796)
- U 0126 inhibits the reaction [Mebendazole results in increased secretion of TNF protein] (PMID 20848085)

Effects on cell and tissue processes:
- Mebendazole results in increased activation of cysteine-type endopeptidase activity involved in apoptotic process, in Lymphocytes, Cell Line, Tumor (PMID 32277947)
- Mebendazole results in increased apoptotic process, in Skin, Cell Line, Tumor (PMID 18667591)
- Mebendazole results in increased apoptotic process, in Stomach, Cell Line, Tumor (PMID 31207347)
- Mebendazole results in increased apoptotic process, in Lymphocytes, Cell Line, Tumor (PMID 32277947)
- [[Mebendazole results in increased phosphorylation of BCL2 protein] inhibits the reaction [BCL2 protein binds to BAX protein]] which results in increased apoptotic process, in Skin, Cell Line, Tumor (PMID 18667591)
- Mebendazole results in decreased cell growth, in Tongue, Keratinocytes, Cell Line, Transformed (PMID 30075109)
- Mebendazole results in decreased cell growth, in Mouth, Cell Line, Tumor (PMID 30075109)
- Mebendazole results in decreased cell growth, in Lymphocytes, Cell Line, Tumor (PMID 32277947)
- Mebendazole results in decreased cell migration, in Mouth, Cell Line, Tumor (PMID 30075109)
- Mebendazole results in decreased cell population proliferation, in Skin, Cell Line, Tumor (PMID 18667591)
- Mebendazole results in decreased cell population proliferation, in Lymphocytes, Cell Line, Tumor (PMID 32277947)
- Mebendazole results in decreased cellular metabolic process, in Stomach, Cell Line, Tumor (PMID 31207347)
- Mebendazole results in decreased cellular metabolic process, in Lymphocytes, Cell Line, Tumor (PMID 32277947)
- MYC protein affects the reaction [Mebendazole results in decreased cellular metabolic process], in Stomach, Cell Line, Tumor (PMID 31207347)
- Mebendazole results in increased cellular response to DNA damage stimulus, in Stomach, Cell Line, Tumor (PMID 31207347)
- Mebendazole results in increased cysteine-type endopeptidase activity involved in apoptotic process, in Stomach, Cell Line, Tumor (PMID 31207347)
- Mebendazole results in increased DNA amplification, in Stomach, Cell Line, Tumor (PMID 31207347)
- [Mebendazole results in increased DNA amplification] which results in increased abundance of MYC gene, in Stomach, Cell Line, Tumor (PMID 31207347)
- [Mebendazole results in increased negative regulation of mitotic cell cycle] which affects G0 to G1 transition, in Stomach, Cell Line, Tumor (PMID 31207347)
- [Mebendazole results in increased negative regulation of mitotic cell cycle] which results in increased G2/M transition of mitotic cell cycle, in Stomach, Cell Line, Tumor (PMID 31207347)
- [Mebendazole results in increased negative regulation of mitotic cell cycle] which results in increased G2/M transition of mitotic cell cycle, in Lymphocytes, Cell Line, Tumor (PMID 32277947)
- [Mebendazole results in increased negative regulation of mitotic cell cycle] which results in decreased mitotic S phase, in Stomach, Cell Line, Tumor (PMID 31207347)
- Mebendazole results in increased negative regulation of ATP biosynthetic process, in Stomach, Cell Line, Tumor (PMID 37473966)
- Mebendazole results in increased negative regulation of mitotic cell cycle, in Stomach, Cell Line, Tumor (PMID 31207347)
- Mebendazole results in increased negative regulation of mitotic cell cycle, in Lymphocytes, Cell Line, Tumor (PMID 32277947)
- Mebendazole results in increased positive regulation of apoptotic process, in Stomach, Cell Line, Tumor (PMID 37473966)
- Mebendazole results in increased positive regulation of lipid catabolic process, in Stomach, Cell Line, Tumor (PMID 37473966)
- Mebendazole results in increased positive regulation of membrane depolarization, in Stomach, Cell Line, Tumor (PMID 37473966)
- Mebendazole affects regulation of glucose import, in Stomach, Cell Line, Tumor (PMID 37473966)
- Mebendazole results in decreased tubulin complex assembly, in Lymphocytes, Cell Line, Tumor (PMID 32277947)
